TLK1 (Homo sapiens): relations recorded in HumanCyc
The pairs below are inferred automatically from reactions and complexes. Any citations are for those, not for the pair itself.

TLK1 catalyses a step that follows the step catalysed by OGA [PMID 11788610].